BHMT2 (Homo sapiens): relations recorded in Recon X
These relations were computed from reaction records, so a cited paper may support only one of the underlying steps.

BHMT2 catalyses a step that follows the step catalysed by AHCY [PMID 2596825, 9281325, 9586999, 12590576, 18230605, 18769049]; SDHA [PMID 7646513, 9281325, 10505788]; SDHB [PMID 7646513, 9281325, 10505788]; SDHC [PMID 7646513, 9281325, 10505788]; SDHD [PMID 7646513, 9281325, 10505788]; SLC6A12 [PMID 9281325, 12719981].
BHMT2 catalyses a step that precedes the step catalysed by ACY1 [PMID 9281325, 9518469]; MAT1A [PMID 8770875, 9175157, 9281325, 9482646, 10514445, 10644686 and 2 more]; MAT2A [PMID 9175157, 9281325, 10514445, 10644686, 12163696, 18230605]; MAT2B [PMID 9175157, 9281325, 10514445, 10644686, 12163696, 18230605]; SLC43A1 [PMID 9281325, 12930836, 14624363, 15659399]; SLC43A2 [PMID 9281325, 12930836, 14624363, 15659399]; SLC7A5 [PMID 9281325, 14770309, 14770310]; SLC7A6 [PMID 9281325, 14770309, 14770310].
BHMT2 controls consumption of L-homocysteine [PMID 9281325]; glycine betaine [PMID 9281325].
BHMT2 controls production of L-methionine [PMID 9281325]; N,N-dimethylglycine [PMID 9281325].